MNXR156236: CDP-ethanolamine: diacylglycerol ethanolamine phosphotransferase (18:2(9Z,12Z)/16:1(9Z))

Reaction: 1,2-Diacyl-sn-glycerol(18:2(9Z,12Z)/16:1(9Z)) + CDP-ethanolamine = Phosphatidylethanolamine(18:2(9Z,12Z)/16:1(9Z)) + CMP
Not balanced or not checked.
Compounds:
- 1,2-Diacyl-sn-glycerol(18:2(9Z,12Z)/16:1(9Z)) (MNXM1091553; biggM:12dgr182n61619Z)
- CDP-ethanolamine (MNXM1103456; chebi:57876), C11H19N4O11P2, charge -1, SMILES NC1=NC(=O)N([C@@H]2O[C@H](COP(=O)([O-])OP(=O)([O-])OCC[NH3+])[C@@H](O)[C@H]2O)C=C1
- Phosphatidylethanolamine(18:2(9Z,12Z)/16:1(9Z)) (MNXM1093890; biggM:pe182n61619Z)
- CMP (MNXM1103302; chebi:60377), C9H12N3O8P, charge -2, SMILES NC1=NC(=O)N([C@@H]2O[C@H](COP(=O)([O-])[O-])[C@@H](O)[C@H]2O)C=C1

The same reaction in each source database:
- BiGG ETHAPT_LNA_HDE_c (CDP-ethanolamine: diacylglycerol ethanolamine phosphotransferase (18:2(9Z,12Z)/16:1(9Z))): CMP C9H12N3O8P + H+ + Phosphatidylethanolamine(18:2(9Z,12Z)/16:1(9Z)) = CDPethanolamine C11H19N4O11P2 + 1,2-Diacyl-sn-glycerol(18:2(9Z,12Z)/16:1(9Z))
